(1R-(exo,exo))-3-(4-fluorophenyl)-8-methyl-8- azabicyclo(3.2.1)octane-2-carboxylic acid, methyl ester
Macaca mulatta, Comparative Toxicogenomics Database, MeSH C021279

(1R-(exo,exo))-3-(4-fluorophenyl)-8-methyl-8- azabicyclo(3.2.1)octane-2-carboxylic acid, methyl ester binds to protein:
- SLC6A3 (PMID 18769473)

Interactions in context:
- Cocaine affects the reaction [(1R-(exo,exo))-3-(4-fluorophenyl)-8-methyl-8- azabicyclo(3.2.1)octane-2-carboxylic acid, methyl ester binds to SLC6A3 protein] (PMID 18769473)
